Phospholipid metabolism in Pseudomonas paraeruginosa (strain DSM 24068 / PA7) (Pseudomonas aeruginosa (strain PA7))

Class: Lipid metabolism

Member: Phosphate acyltransferase, gene plsX (PSPA7_2192), UniProt A6V3C9, EC 2.3.1.274
  a fatty acyl-[ACP] + phosphate = an acyl phosphate + holo-[ACP] [RHEA:42292]
  Location: Cytoplasm
  Evidence for the pathway: by sequence model
Member: Glycerol-3-phosphate acyltransferase, gene plsY (PSPA7_0724), UniProt A6UZ84, EC 2.3.1.275
  an acyl phosphate + sn-glycerol 3-phosphate = a 1-acyl-sn-glycero-3-phosphate + phosphate [RHEA:34075]
  Location: Cell inner membrane; Multi-pass membrane protein
  Evidence for the pathway: by sequence model
